4,4-Dimethyl-5alpha-cholesta-8-en-3beta-ol (cpd14644) in ModelSEED biochemistry

formula C29H50O, charge 0, mass 414.0; SMILES CC(C)CCC[C@@H](C)[C@H]1CC[C@H]2C3=C(CC[C@]12C)[C@@]1(C)CC[C@H](O)C(C)(C)[C@@H]1CC3; InChIKey FYHRVINOXYETMN-QGBOJXOESA-N

Synonyms: (3beta,5alpha)-4,4-dimethylcholest-8-en-3-ol; 3beta-hydroxy-4,4-dimethyl-8(9)-cholestene; 3beta-hydroxy-4,4-dimethylcholest-8(9)-ene; 4,4-dimethyl-3beta-hydroxy-8(9)-cholestene; 4,4-dimethyl-3beta-hydroxycholest-8(9)-ene; 4,4-dimethyl-5alpha-cholest-8-en-3beta-ol; 4,4-dimethyl-5alpha-cholesta-8-en-3-beta-ol; 4,4-dimethyl-8-cholesten-3beta-ol

KEGG C15915; MetaCyc CPD-8610; ChEBI 87044

Formed in:
- NADPH + H+ + 14-Demethyllanosterol => NADP + 4,4-Dimethyl-5alpha-cholesta-8-en-3beta-ol (rxn11681, EC 1.3.1.72)
- NADPH + H+ + 4,4-dimethyl-5-alpha-cholesta-8,14-dien-3-beta-ol <=> NADP + 4,4-Dimethyl-5alpha-cholesta-8-en-3beta-ol (rxn26788, EC 1.3.1.70)
Consumed in:
- NADPH + 4,4-Dimethyl-5alpha-cholesta-8-en-3beta-ol => NADP + 3 H+ + 14-Demethyllanosterol (rxn07330)
- O2 + H+ + 4,4-Dimethyl-5alpha-cholesta-8-en-3beta-ol + NADH-P-OR-NOP <=> H2O + 4alpha-hydroxymethyl-4beta-methyl-5alpha-cholesta-8-en-3beta-ol + NAD-P-OR-NOP (rxn26797, EC 1.14.13.72)
- NADH + O2 + 4,4-Dimethyl-5alpha-cholesta-8-en-3beta-ol => NAD + 4alpha-hydroxymethyl-4beta-methyl-5alpha-cholesta-8-en-3beta-ol (rxn31017)
- NADPH + O2 + 4,4-Dimethyl-5alpha-cholesta-8-en-3beta-ol => NADP + 4alpha-hydroxymethyl-4beta-methyl-5alpha-cholesta-8-en-3beta-ol (rxn31018)
- NADPH + O2 + H+ + 4,4-Dimethyl-5alpha-cholesta-8-en-3beta-ol => H2O + NADP + 4alpha-hydroxymethyl-4beta-methyl-5alpha-cholesta-8-en-3beta-ol (rxn37461, EC 1.14.13.72)
- NADH + O2 + H+ + 4,4-Dimethyl-5alpha-cholesta-8-en-3beta-ol => H2O + NAD + 4alpha-hydroxymethyl-4beta-methyl-5alpha-cholesta-8-en-3beta-ol (rxn37462, EC 1.14.13.72)
- 3 O2 + 2 H+ + 4,4-Dimethyl-5alpha-cholesta-8-en-3beta-ol + 3 NADH-P-OR-NOP <=> 4 H2O + 4alpha-carboxy-4beta-methyl-5alpha-cholesta-8-en-3beta-ol + 3 NAD-P-OR-NOP (rxn37754, EC 1.14.13.72)
- 3 NADPH + 3 O2 + 2 H+ + 4,4-Dimethyl-5alpha-cholesta-8-en-3beta-ol => 4 H2O + 3 NADP + 4alpha-carboxy-4beta-methyl-5alpha-cholesta-8-en-3beta-ol (rxn37755, EC 1.14.13.72)
- 3 NADH + 3 O2 + 2 H+ + 4,4-Dimethyl-5alpha-cholesta-8-en-3beta-ol => 4 H2O + 3 NAD + 4alpha-carboxy-4beta-methyl-5alpha-cholesta-8-en-3beta-ol (rxn37756, EC 1.14.13.72)
- 3 O2 + 5 H+ + 4,4-Dimethyl-5alpha-cholesta-8-en-3beta-ol + 6 FERROCYTOCHROME-B5 <=> 4 H2O + 4alpha-carboxy-4beta-methyl-5alpha-cholesta-8-en-3beta-ol + 6 FERRICYTOCHROME-B5 (rxn40517, EC 1.14.18.9)
- O2 + 2 H+ + 4,4-Dimethyl-5alpha-cholesta-8-en-3beta-ol + 2 FERROCYTOCHROME-B5 <=> H2O + 4alpha-hydroxymethyl-4beta-methyl-5alpha-cholesta-8-en-3beta-ol + 2 FERRICYTOCHROME-B5 (rxn43332)
- O2 + 2 H+ + 4,4-Dimethyl-5alpha-cholesta-8-en-3beta-ol + 2 Fe(II)-[cytochrome b5] <=> H2O + 4alpha-hydroxymethyl-4beta-methyl-5alpha-cholesta-8-en-3beta-ol + 2 Fe(III)-[cytochrome b5] (rxn52353)
- 3 O2 + 5 H+ + 4,4-Dimethyl-5alpha-cholesta-8-en-3beta-ol + 6 Fe(II)-[cytochrome b5] <=> 4 H2O + 4alpha-carboxy-4beta-methyl-5alpha-cholesta-8-en-3beta-ol + 6 Fe(III)-[cytochrome b5] (rxn55327)
- 3 NADH + 3 O2 + 2 H+ + 4,4-Dimethyl-5alpha-cholesta-8-en-3beta-ol => 4 H2O + 3 NAD + 4beta-carboxy-4alpha-methyl-5alpha-cholesta-8-en-3beta-ol (rxn58541)
- NADH + O2 + H+ + 4,4-Dimethyl-5alpha-cholesta-8-en-3beta-ol => H2O + NAD + 4beta-hydroxymethyl-4alpha-methyl-5alpha-cholesta-8-en-3beta-ol (rxn60111)